Relations of Homo sapiens AP4E1 in Comparative Toxicogenomics Database, through Pathway Commons
Pathway Commons computed the links between genes from records about chemicals. Many just mean that two genes share a chemical or a treatment in the cited papers.

AP4E1 has its state changed by AQP7 [PMID 11972053, 32406909]; AQP9 [PMID 11972053, 19341753, 32406909]; AS3MT [PMID 28537708, 32406909]; CTSL [PMID 23968587, 32406909]; CXCL8 [PMID 25435355, 28238931]; GSTO1 [PMID 16930657, 32406909]; HSPA1A [PMID 25435355, 31730894]; PNP [PMID 12928150, 19248796, 32406909]; SLCO1B1 [PMID 16479312, 32406909].
AP4E1 is affected by 17beta-estradiol [PMID 31614463]; Lactic Acid [PMID 30851411]; Resveratrol [PMID 23557933]; acrylamide [PMID 32763439]; aflatoxin B1 [PMID 27153756]; aristolochic acid A [PMID 33212167]; arsenite(3-) [PMID 32406909]; atrazine [PMID 22378314]; benzo[a]pyrene [PMID 25435355]; bisphenol A [PMID 31601247]; caffeine [PMID 35688186]; cannabidiol [PMID 27918106]; coumarin [PMID 35688186]; cyclosporin A [PMID 27989131]; hydrogen peroxide [PMID 18951874]; lead(0) [PMID 28903495]; methyl methanesulfonate [PMID 23649840]; paracetamol [PMID 26690555]; valproic acid [PMID 17963808, 23179753, 25979313].
AP4E1 is in a complex with G3BP1.